CEN complex

Organism: Homo sapiens

Subunits
Polycomb complex protein BMI-1 (BMI1, UniProt P35226). Component of a Polycomb group (PcG) multiprotein PRC1-like complex, a complex class required to maintain the transcriptionally repressive state of many genes, including Hox genes, throughout development. PcG PRC1 complex acts via chromatin remodeling and modification of histones; it mediates monoubiquitination of histone H2A 'Lys-119', rendering chromatin heritably changed in its expressibility. In the PRC1 complex, it is required to stimulate the E3 ubiquitin-protein ligase activity of RNF2/RING2.
WD repeat-containing protein 11 (WDR11, UniProt Q9BZH6)
Chromobox protein homolog 3 (CBX3, UniProt Q13185). Seems to be involved in transcriptional silencing in heterochromatin-like complexes. Recognizes and binds histone H3 tails methylated at 'Lys-9', leading to epigenetic repression. May contribute to the association of the heterochromatin with the inner nuclear membrane through its interaction with lamin B receptor (LBR). Involved in the formation of functional kinetochore through interaction with MIS12 complex proteins. Contributes to the conversion of local chromatin to a heterochromatin-like repressive state through H3 'Lys-9' trimethylation, mediates the recruitment of the mehtyltransferases SUV39H1 and/or SUV39H2 by the PER complex to the E-box elements of the circadian target genes such as PER2 itself or PER1.
Chromobox protein homolog 8 (CBX8, UniProt Q9HC52). Component of a Polycomb group (PcG) multiprotein PRC1-like complex, a complex class required to maintain the transcriptionally repressive state of many genes, including Hox genes, throughout development. PcG PRC1 complex acts via chromatin remodeling and modification of histones; it mediates monoubiquitination of histone H2A 'Lys-119', rendering chromatin heritably changed in its expressibility.
Histone H3-like centromeric protein A (CENPA, UniProt P49450). Histone H3-like variant which exclusively replaces conventional H3 in the nucleosome core of centromeric chromatin at the inner plate of the kinetochore. Required for recruitment and assembly of kinetochore proteins, mitotic progression and chromosome segregation. May serve as an epigenetic mark that propagates centromere identity through replication and cell division. The CENPA-H4 heterotetramer can bind DNA by itself (in vitro).
Major centromere autoantigen B (CENPB, UniProt P07199). Interacts with centromeric heterochromatin in chromosomes and binds to a specific 17 bp subset of alphoid satellite DNA, called the CENP-B box. May organize arrays of centromere satellite DNA into a higher-order structure which then directs centromere formation and kinetochore assembly in mammalian chromosomes.
Centromere protein C (CENPC, UniProt Q03188). Component of the CENPA-NAC (nucleosome-associated) complex, a complex that plays a central role in assembly of kinetochore proteins, mitotic progression and chromosome segregation. The CENPA-NAC complex recruits the CENPA-CAD (nucleosome distal) complex and may be involved in incorporation of newly synthesized CENPA into centromeres. CENPC recruits DNA methylation and DNMT3B to both centromeric and pericentromeric satellite repeats and regulates the histone code in these regions.
Centromere protein H (CENPH, UniProt Q9H3R5). Component of the CENPA-NAC (nucleosome-associated) complex, a complex that plays a central role in assembly of kinetochore proteins, mitotic progression and chromosome segregation. The CENPA-NAC complex recruits the CENPA-CAD (nucleosome distal) complex and may be involved in incorporation of newly synthesized CENPA into centromeres. Required for chromosome congression and efficiently align the chromosomes on a metaphase plate.
Centromere protein I (CENPI, UniProt Q92674). Component of the CENPA-CAD (nucleosome distal) complex, a complex recruited to centromeres which is involved in assembly of kinetochore proteins, mitotic progression and chromosome segregation. May be involved in incorporation of newly synthesized CENPA into centromeres via its interaction with the CENPA-NAC complex. Required for the localization of CENPF, MAD1L1 and MAD2 (MAD2L1 or MAD2L2) to kinetochores. Involved in the response of gonadal tissues to follicle-stimulating hormone.
Centromere protein K (CENPK, UniProt Q9BS16). Component of the CENPA-CAD (nucleosome distal) complex, a complex recruited to centromeres which is involved in assembly of kinetochore proteins, mitotic progression and chromosome segregation. May be involved in incorporation of newly synthesized CENPA into centromeres via its interaction with the CENPA-NAC complex. Acts in coordination with CASC5/KNL1 to recruit the NDC80 complex to the outer kinetochore.
Centromere protein L (CENPL, UniProt Q8N0S6). Component of the CENPA-CAD (nucleosome distal) complex, a complex recruited to centromeres which is involved in assembly of kinetochore proteins, mitotic progression and chromosome segregation. May be involved in incorporation of newly synthesized CENPA into centromeres via its interaction with the CENPA-NAC complex.
Centromere protein M (CENPM, UniProt Q9NSP4). Component of the CENPA-NAC (nucleosome-associated) complex, a complex that plays a central role in assembly of kinetochore proteins, mitotic progression and chromosome segregation. The CENPA-NAC complex recruits the CENPA-CAD (nucleosome distal) complex and may be involved in incorporation of newly synthesized CENPA into centromeres.
Centromere protein O (CENPO, UniProt Q9BU64). Component of the CENPA-CAD (nucleosome distal) complex, a complex recruited to centromeres which is involved in assembly of kinetochore proteins, mitotic progression and chromosome segregation. May be involved in incorporation of newly synthesized CENPA into centromeres via its interaction with the CENPA-NAC complex. Modulates the kinetochore-bound levels of NDC80 complex.
Cordon-bleu protein-like 1 (COBLL1, UniProt Q53SF7)
Cullin-4A (CUL4A, UniProt Q13619). Core component of multiple cullin-RING-based E3 ubiquitin-protein ligase complexes which mediate the ubiquitination of target proteins. As a scaffold protein may contribute to catalysis through positioning of the substrate and the ubiquitin-conjugating enzyme. The E3 ubiquitin-protein ligase activity of the complex is dependent on the neddylation of the cullin subunit and is inhibited by the association of the deneddylated cullin subunit with TIP120A/CAND1. The functional specificity of the E3 ubiquitin-protein ligase complex depends on the variable substrate recognition component. DCX(DET1-COP1) directs ubiquitination of JUN. DCX(DDB2) directs ubiquitination of XPC. DCX(DDB2) ubiquitinates histones H3-H4 and is required for efficient histone deposition during replication-coupled (H3.1) and replication-independent (H3.3) nucleosome assembly, probably by facilitating the transfer of H3 from ASF1A/ASF1B to other chaperones involved in histone deposition. DCX(DTL) plays a role in PCNA-dependent polyubiquitination of CDT1 and MDM2-dependent ubiquitination of TP53 in response to radiation-induced DNA damage and during DNA replication. In association with DDB1 and SKP2 probably is involved in ubiquitination of CDKN1B/p27kip. Is involved in ubiquitination of HOXA9. DCX(DTL) directs autoubiquitination of DTL.
DNA damage-binding protein 1 (DDB1, UniProt Q16531). Required for DNA repair. Binds to DDB2 to form the UV- damaged DNA-binding protein complex (the UV-DDB complex). The UV- DDB complex may recognize UV-induced DNA damage and recruit proteins of the nucleotide excision repair pathway (the NER pathway) to initiate DNA repair. The UV-DDB complex preferentially binds to cyclobutane pyrimidine dimers (CPD), 6-4 photoproducts (6-4 PP), apurinic sites and short mismatches. Also appears to function as a component of numerous distinct DCX (DDB1-CUL4-X-box) E3 ubiquitin-protein ligase complexes which mediate the ubiquitination and subsequent proteasomal degradation of target proteins. The functional specificity of the DCX E3 ubiquitin- protein ligase complex is determined by the variable substrate recognition component recruited by DDB1. DCX(DDB2) (also known as DDB1-CUL4-ROC1, CUL4-DDB-ROC1 and CUL4-DDB-RBX1) may ubiquitinate histone H2A, histone H3 and histone H4 at sites of UV-induced DNA damage. The ubiquitination of histones may facilitate their removal from the nucleosome and promote subsequent DNA repair. DCX(DDB2) also ubiquitinates XPC, which may enhance DNA-binding by XPC and promote NER. DCX(DTL) plays a role in PCNA-dependent polyubiquitination of CDT1 and MDM2-dependent ubiquitination of TP53 in response to radiation-induced DNA damage and during DNA replication. DCX(ERCC8) (the CSA complex) plays a role in transcription-coupled repair (TCR). May also play a role in ubiquitination of CDKN1B/p27kip when associated with CUL4 and SKP2
Pre-mRNA-splicing factor ATP-dependent RNA helicase PRP16 (DHX38, UniProt Q92620), EC 3.6.4.13. Probable ATP-binding RNA helicase involved in pre-mRNA splicing.
rRNA 2'-O-methyltransferase fibrillarin (FBL, UniProt P22087), EC 2.1.1.-. Involved in pre-rRNA processing. Utilizes the methyl donor S-adenosyl-L-methionine to catalyze the site-specific 2'- hydroxyl methylation of ribose moieties in pre-ribosomal RNA. Site specificity is provided by a guide RNA that base pairs with the substrate. Methylation occurs at a characteristic distance from the sequence involved in base pairing with the guide RNA
Endoplasmic reticulum chaperone BiP (HSPA5, UniProt P11021), EC 3.6.4.10. Endoplasmic reticulum chaperone that plays a key role in protein folding and quality control in the endoplasmic reticulum lumen (PubMed:2294010, PubMed:23769672, PubMed:23990668, PubMed:28332555). Involved in the correct folding of proteins and degradation of misfolded proteins via its interaction with DNAJC10/ERdj5, probably to facilitate the release of DNAJC10/ERdj5 from its substrate (By similarity). Acts as a key repressor of the ERN1/IRE1-mediated unfolded protein response (UPR) (PubMed:1550958, PubMed:19538957). In the unstressed endoplasmic reticulum, recruited by DNAJB9/ERdj4 to the luminal region of ERN1/IRE1, leading to disrupt the dimerization of ERN1/IRE1, thereby inactivating ERN1/IRE1 (By similarity). Accumulation of misfolded protein in the endoplasmic reticulum causes release of HSPA5/BiP from ERN1/IRE1, allowing homodimerization and subsequent activation of ERN1/IRE1 (By similarity).
Heat shock cognate 71 kDa protein (HSPA8, UniProt P11142). Acts as a repressor of transcriptional activation. Inhibits the transcriptional coactivator activity of CITED1 on Smad-mediated transcription. Chaperone. Component of the PRP19-CDC5L complex that forms an integral part of the spliceosome and is required for activating pre-mRNA splicing. May have a scaffolding role in the spliceosome assembly as it contacts all other components of the core complex. Binds bacterial lipopolysaccharide (LPS) et mediates LPS-induced inflammatory response, including TNF secretion by monocytes. Participates in the ER-associated degradation (ERAD) quality control pathway in conjunction with J domain-containing co-chaperones and the E3 ligase CHIP.
Protein virilizer homolog (KIAA1429, UniProt Q69YN4). May be involved in mRNA splicing regulation.
Kinesin-like protein KIF23 (KIF23, UniProt Q02241). Component of the centralspindlin complex that serves as a microtubule-dependent and Rho-mediated signaling required for the myosin contractile ring formation during the cell cycle cytokinesis. Essential for cytokinesis in Rho-mediated signaling. Required for the localization of ECT2 to the central spindle. Plus-end-directed motor enzyme that moves antiparallel microtubules in vitro.
Lipid phosphate phosphatase-related protein type 3 (LPPR3, UniProt Q6T4P5), EC 3.1.3.4
Centromere protein U (CENPU, UniProt Q71F23). Component of the CENPA-NAC (nucleosome-associated) complex, a complex that plays a central role in assembly of kinetochore proteins, mitotic progression and chromosome segregation. The CENPA-NAC complex recruits the CENPA-CAD (nucleosome distal) complex and may be involved in incorporation of newly synthesized CENPA into centromeres. Plays an important role in the correct PLK1 localization to the mitotic kinetochores. A scaffold protein responsible for the initial recruitment and maintenance of the kinetochore PLK1 population until its degradation. Involved in transcriptional repression.
Nuclear pore complex protein Nup93 (NUP93, UniProt Q8N1F7). Plays a role in the nuclear pore complex (NPC) assembly and/or maintenance. May anchor nucleoporins, but not NUP153 and TPR, to the NPC.
Rac GTPase-activating protein 1 (RACGAP1, UniProt Q9H0H5). Essential for the early stages of embryogenesis and may play a role in the microtubule-dependent steps in cytokinesis. Plays key roles in controlling cell growth and differentiation of hematopoietic cells through mechanisms other than regulating Rac GTPase activity. Also involved in the regulation of growth-related processes in adipocytes and myoblasts. May be involved in regulating spermatogenesis and in the RACGAP1 pathway in neuronal proliferation. Shows strong GAP (GTPase activation) activity towards CDC42 and RAC1 and less towards RHOA. Required for initiation of cleavage furrow ingression by regulating ECT2 and for assembly of the contractile ring. May play a role in regulating cortical activity through RHOA during cytokinesis. May participate in the regulation of sulfate transport in male germ cells
E3 ubiquitin-protein ligase RING1 (RING1, UniProt Q06587), EC 6.3.2.-. Constitutes one of the E3 ubiquitin-protein ligases that mediate monoubiquitination of 'Lys-119' of histone H2A, thereby playing a central role in histone code and gene regulation. H2A 'Lys-119' ubiquitination gives a specific tag for epigenetic transcriptional repression and participates in X chromosome inactivation of female mammals. Essential component of a Polycomb group (PcG) multiprotein PRC1-like complex, a complex class required to maintain the transcriptionally repressive state of many genes, including Hox genes, throughout development. PcG PRC1 complex acts via chromatin remodeling and modification of histones, rendering chromatin heritably changed in its expressibility. Compared to RNF2/RING2, it does not have the main E3 ubiquitin ligase activity on histone H2A, and it may rather act as a modulator of RNF2/RING2 activity.
E3 ubiquitin-protein ligase RING2 (RNF2, UniProt Q99496), EC 6.3.2.-. E3 ubiquitin-protein ligase that mediates monoubiquitination of 'Lys-119' of histone H2A, thereby playing a central role in histone code and gene regulation. H2A 'Lys-119' ubiquitination gives a specific tag for epigenetic transcriptional repression and participates in X chromosome inactivation of female mammals. May be involved in the initiation of both imprinted and random X inactivation. Essential component of the Polycomb group (PcG) multiprotein PRC1 complex, a complex required to maintain the transcriptionally repressive state of many genes, including Hox genes, throughout development. PcG PRC1 complex act via chromatin remodeling and modification of histones, rendering chromatin heritably changed in its expressibility. E3 ubiquitin- protein ligase activity is enhanced by BMI1/PCGF4. Acts as the main E3 ubiquitin ligase on histone H2A of the PRC1 complex, while RING1 may rather act as a modulator of RNF2/RING2 activity
Remodeling and spacing factor 1 (RSF1, UniProt Q96T23). Required for assembly of regular nucleosome arrays by the RSF chromatin-remodeling complex. Facilitates transcription of hepatitis B virus (HBV) genes by the pX transcription activator. In case of infection by HBV, together with pX, it represses TNF-alpha induced NF-kappa-B transcription activation. Represses transcription when artificially recruited to chromatin by fusion to a heterogeneous DNA binding domain.
SHC SH2 domain-binding protein 1 (SHCBP1, UniProt Q8NEM2). May play a role in signaling pathways governing cellular proliferation, cell growth and differentiation. May be a component of a novel signaling pathway downstream of Shc. Acts as a positive regulator of FGF signaling in neural progenitor cells (By similarity).
SWI/SNF-related matrix-associated actin-dependent regulator of chromatin subfamily A member 5 (SMARCA5, UniProt O60264), EC 3.6.4.-. Helicase that possesses intrinsic ATP-dependent nucleosome-remodeling activity. Complexes containing SMARCA5 are capable of forming ordered nucleosome arrays on chromatin; this may require intact histone H4 tails. Also required for replication of pericentric heterochromatin in S-phase specifically in conjunction with BAZ1A. Probably plays a role in repression of polI dependent transcription of the rDNA locus, through the recruitment of the SIN3/HDAC1 corepressor complex to the rDNA promoter. Essential component of the WICH complex, a chromatin remodeling complex that mobilizes nucleosomes and reconfigures irregular chromatin to a regular nucleosomal array structure. The WICH complex regulates the transcription of various genes, has a role in RNA polymerase I and RNA polymerase III transcription, mediates the histone H2AX phosphorylation at 'Tyr-142', and is involved in the maintenance of chromatin structures during DNA replication processes. Essential component of the NoRC (nucleolar remodeling complex) complex, a complex that mediates silencing of a fraction of rDNA by recruiting histone-modifying enzymes and DNA methyltransferases, leading to heterochromatin formation and transcriptional silencing.
Serrate RNA effector molecule homolog (SRRT, UniProt Q9BXP5). Acts as a mediator between the cap-binding complex (CBC) and the primary microRNAs (miRNAs) processing machinery during cell proliferation. Contributes to the stability and delivery of capped primary miRNA transcripts to the primary miRNA processing complex containing DGCR8 and DROSHA, thereby playing a role in RNA-mediated gene silencing (RNAi) by miRNAs. Binds capped RNAs (m7GpppG-capped RNA); however interaction is probably mediated via its interaction with NCBP1/CBP80 component of the CBC complex. Involved in cell cycle progression at S phase. Does not directly confer arsenite resistance but rather modulates arsenic sensitivity. Independently of its activity on miRNAs, necessary and sufficient to promote neural stem cell self-renewal. Does so by directly binding SOX2 promoter and positively regulating its transcription (By similarity).
FACT complex subunit SSRP1 (SSRP1, UniProt Q08945). Component of the FACT complex, a general chromatin factor that acts to reorganize nucleosomes. The FACT complex is involved in multiple processes that require DNA as a template such as mRNA elongation, DNA replication and DNA repair. During transcription elongation the FACT complex acts as a histone chaperone that both destabilizes and restores nucleosomal structure. It facilitates the passage of RNA polymerase II and transcription by promoting the dissociation of one histone H2A-H2B dimer from the nucleosome, then subsequently promotes the reestablishment of the nucleosome following the passage of RNA polymerase II. The FACT complex is probably also involved in phosphorylation of 'Ser-392' of p53/TP53 via its association with CK2 (casein kinase II). Binds specifically to double-stranded DNA and at low levels to DNA modified by the antitumor agent cisplatin. May potentiate cisplatin-induced cell death by blocking replication and repair of modified DNA. Also acts as a transcriptional coactivator for p63/TP63.
FACT complex subunit SPT16 (SUPT16H, UniProt Q9Y5B9). Component of the FACT complex, a general chromatin factor that acts to reorganize nucleosomes. The FACT complex is involved in multiple processes that require DNA as a template such as mRNA elongation, DNA replication and DNA repair. During transcription elongation the FACT complex acts as a histone chaperone that both destabilizes and restores nucleosomal structure. It facilitates the passage of RNA polymerase II and transcription by promoting the dissociation of one histone H2A-H2B dimer from the nucleosome, then subsequently promotes the reestablishment of the nucleosome following the passage of RNA polymerase II. The FACT complex is probably also involved in phosphorylation of 'Ser-392' of p53/TP53 via its association with CK2 (casein kinase II).
Pre-mRNA-splicing regulator WTAP (WTAP, UniProt Q15007). Regulatory subunit of the WMM N6-methyltransferase complex, a multiprotein complex that mediates N6-methyladenosine (m6A) methylation of some adenosine residues of some mRNAs and plays a role in the efficiency of mRNA splicing and processing and mRNA stability. Required for accumulation of METTL3 and METTL14 to nuclear speckle. Acts as a mRNA splicing regulator. Regulates G2/M cell-cycle transition by binding to the 3' UTR of CCNA2, which enhances its stability. Impairs WT1 DNA-binding ability and inhibits expression of WT1 target genes.
Zinc finger CCCH domain-containing protein 13 (ZC3H13, UniProt Q5T200)
E3 ubiquitin-protein ligase ZFP91 (ZFP91, UniProt Q96JP5), EC 6.3.2.-. Atypical E3 ubiquitin-protein ligase that mediates 'Lys-63'-linked ubiquitination of MAP3K14/NIK, leading to stabilize and activate MAP3K14/NIK. It thereby acts as an activator of the non-canonical NF-kappa-B2/NFKB2 pathway. May also play an important role in cell proliferation and/or anti-apoptosis.